# UDP glucose pyrophosphorylase (Zgc:85662 protein, ugp2b, UniProt Q7SYB1)

Organism: not recorded

## Reactions catalysed
Uridine triphosphate + Glucose 1-phosphate => Pyrophosphate + Uridine diphosphate glucose